*Pyrimidine Metabolism in Trypanosoma cruzi Dm28c
Subsystem of iIS312_Epimastigote, a genome-scale metabolic model of Trypanosoma cruzi Dm28c. It holds 15 reactions and 10 genes.

reaction | equation | compartment | EC | gene rule | PMID
DUTPDPm: DUTP diphosphatase | DUTP + H2O -> DUMP + H+ + Diphosphate | mitochondria | 3.6.1.-, 3.6.1.23, 3.6.1.9 | TCDM_01832 | -
DURIK1m: Deoxyuridine kinase (ATP:Deoxyuridine), mitochondrial | ATP C10H12N5O13P3 + Deoxyuridine <-> ADP C10H12N5O10P2 + DUMP + H+ | mitochondria | 2.7.1.145, 2.7.1.21 | TCDM_09578 | -
DUTPDPn: DUTP diphosphatase, nuclear | DUTP + H2O -> DUMP + H+ + Diphosphate | nucleus | 3.6.1.-, 3.6.1.23, 3.6.1.9 | TCDM_01832 | -
TMDK1m: Thymidine kinase (ATP:thymidine) | ATP C10H12N5O13P3 + Thymidine -> ADP C10H12N5O10P2 + DTMP + H+ | mitochondria | 2.7.1.145, 2.7.1.21 | TCDM_09578 | -
UPPRT: Uracil phosphoribosyltransferase | 5-Phospho-alpha-D-ribose 1-diphosphate + Uracil <-> Diphosphate + UMP | cytosol | 2.4.2.9 | TCDM_07304 | -
CTPS1n: CTP synthase (NH3) | ATP + Ammonium + UTP -> ADP + CTP + 2 H+ + Phosphate | nucleus | - | TCDM_01016 | -
CTPS2n: CTP synthase (glutamine) | ATP + L-Glutamine + H2O + UTP -> ADP + CTP + L-Glutamate + 2 H+ + Phosphate | nucleus | - | TCDM_01016 | -
YUMPS: YUMP synthetase | Alpha-D-Ribose 5-phosphate + Uracil -> H2O + Pseudouridine 5 phosphate | cytosol | - | TCDM_03187 or TCDM_05356 or TCDM_07113 or TCDM_07812 | -
CYTK1: Cytidylate kinase (CMP) | ATP C10H12N5O13P3 + CMP <-> ADP C10H12N5O10P2 + CDP | cytosol | 2.7.4.25, 2.7.4.14 | - | -
CYTK1n: Cytidylate kinase (CMP),nuclear | ATP + CMP <-> ADP + CDP | nucleus | 2.7.4.25, 2.7.4.14 | - | -
CYTK2: Cytidylate kinase (dCMP) | ATP C10H12N5O13P3 + DCMP <-> ADP C10H12N5O10P2 + DCDP | cytosol | 2.7.4.13, 2.7.4.14, 2.7.4.25 | - | -
DCMPDA: DCMP deaminase | DCMP + H2O + H+ <-> DUMP + Ammonium | cytosol | 3.5.4.12 | - | -
TMDS: Thymidylate synthase | DUMP + 5,10-Methylenetetrahydrofolate -> 7,8-Dihydrofolate + DTMP | cytosol | 2.1.1.45 | TCDM_01885 | -
DHFR: Dihydrofolate reductase | 7,8-Dihydrofolate + H+ + NADPH <-> NADP+ + 5,6,7,8-Tetrahydrofolate | cytosol | 1.5.1.3 | TCDM_01885 | -
DTMPK: DTMP kinase | ATP C10H12N5O13P3 + DTMP <-> ADP C10H12N5O10P2 + DTDP | cytosol | 2.7.4.13, 2.7.4.12, 2.7.4.9 | TCDM_07688 | -